Pathway figure: Metformin action to inhibit cancer
Paper: Recent Advances in the Use of Metformin: Can Treating Diabetes Prevent Breast Cancer?. Diana Hatoum, et al. Biomed Res Int. 2015;2015:548436. PMC4383151, F1
Candidate Homo sapiens genes, from OCR of the figure and alias matching: SRC, STK11, MTOR

Caption: Mechanisms of metformin action to inhibit cancer. Metformin disrupts circulating glucose and insulin levels and reduces inflammation. The organic cation transporter (OCT1) mediates the first step in metformin cellular response [–]. (1) Metformin activates the AMPK-P pathway through inhibition of Complex 1 of the mitochondrial respiratory chain [, ]. This leads to the inhibition of mTOR and thus loss of cell proliferation and inhibition of glucose synthesis [–]. (2) LKB1 may act as an intermediatory of AMPK activation [, ]. (3) Metformin blocks cAMP and PKA, which in turn antagonizes glucagon action []. (4) Metformin acts as an antifolate hindering DNA replication []. (5) Metformin induces an anti-inflammatory response via the Src-mediated NF-κΒ pathway []. (6) Metformin action is implicated in both AMPK dependent and independent inhibition of the angiogenesis process [].
